Caption: Bisphenol degradation diagram (A) and aminobenzoate degradation diagram (B) from KEGG pathway analysis for upregulated proteins compared the adenine+MSCs group with the adenine group
Paper: Mesenchymal stem cells ameliorate renal fibrosis by galectin-3/Akt/GSK3β/Snail signaling pathway in adenine-induced nephropathy rat. Huajun Tang, et al. Stem Cell Res Ther. 2021;12:409. PMC8283866, F10
Pathway figure: Mesenchymal stem cells ameliorate renal fibrosis by galectin-3/Akt/GSK3B/Snail signaling pathway in adenine-induced nephropathy rat
